Reaction: 4-aminobutanoate [side 1] + 3 Na(+) [side 1] + 2 chloride [side 1] = 4-aminobutanoate [side 2] + 3 Na(+) [side 2] + 2 chloride [side 2]
Mass and charge balanced. Transport between compartments.
Compounds:
- 4-aminobutanoate (MNXM192; chebi:59888), C4H9NO2, charge 0, SMILES [NH3+]CCCC(=O)[O-]
- Na(+) (MNXM27; chebi:29101), Na, charge 1, SMILES [Na+]
- chloride (MNXM735978; chebi:17996), Cl, charge -1, SMILES [Cl-]

The same reaction in each source database:
- BiGG: 4-Aminobutanoate [cytosol] + 2 Chloride [cytosol] + 3 Sodium [cytosol] = 4-Aminobutanoate [extracellular] + 2 Chloride [extracellular] + 3 Sodium [extracellular]
- VMH: 3 Sodium [extracellular] + 4-Aminobutanoate [extracellular] + 2 Chloride [extracellular] => 3 Sodium [cytosol] + 4-Aminobutanoate [cytosol] + 2 Chloride [cytosol]

Names: HMR 9604

Source identifiers: BiGG HMR_9604, VMH HMR_9604
MetaNetX MNXR158883
